Pathway figure: Potential mechanisms involved in propagation of Alpha-syn
Paper: New Perspectives on Roles of Alpha-Synuclein in Parkinson’s Disease. Guoxin Zhang, et al. Front Aging Neurosci. 2018;10:370. PMC6261981, F2
Automatic matches of the figure's words to Homo sapiens gene names (unchecked): TLR2, MTOR, MPO, IFNG, NLRP3, TH, RNF11

Caption: (A) Potential mechanisms involved in propagation of α-syn. Spreading mechanisms of α-syn in neighboring cells are multiple and can occur via (1) passive transmission through membrane fusion; (2) classical exocytosis and endocytosis; (3) packaged-exosomes; (4) tunneling nanotubes (a direct connection between two cells); (5) axonal transport and transsynaptic junction; and (6) receptor-mediated internalization. (B) Molecules and signaling pathways involved in α-syn-mediated microglial activation. Excessive microglial activation can increase the production of pro-inflammatory cytokines (TNF-α, IL-1β, IL-6, and INF-γ), and induce an oxidative stress response, including the release of reactive oxygen species (ROS) and nitric oxide (NO) as well as the production of NADPH oxidase. Toll-like receptors (TLRs) play a vital role in recognizing pathogen-associated molecular patterns (PAMPs) and initiating innate immune responses via distinct signaling pathways, including NF-κB and MAPK activation. Activation of TLR2 resulted in the accumulation of α-syn as a result of the inhibition of autophagic activity through regulation of the AKT/mTOR pathway. Other receptors that are involved in the α-syn-induced microglial response include FcγRs/CD36/P2 × 7R/EP2/Mac-1/Ion channels. Also, α-syn induced the expression of matrix metalloproteinases (MMPs) and stimulated the activities of MAPK, NF-κB, and AP-1. In addition, MMPs may activate microglial protease-activated receptor-1 (PAR-1) in an autocrine or paracrine manner and increase microglial inflammatory signals (not shown in the diagram). Furthermore, major histocompatibility complex II (MHC-II) and Th1 cells were targeted recently for the activation of microglia. Exosomes are specifically and efficiently taken up by microglia via a macropinocytotic mechanism and are released via activation of 5-hydroxytryptamine (5-HT2a, 2b, and 5-HT4) receptors. Activated exosomes expressed a high level of MHC–II, which may be a potentially important pathway for the activation of microglia. In contrast, regulator of G-protein signaling 10 (RGS10), RING finger protein 11 (RNF11), and NF-κB essential modulator (NEMO) inhibitors exert negative regulation on NF-κB signaling, producing a dampened immune response. Finally, microglial cells are also able to phagocytose different forms of extracellular α-syn, via ubiquitin-proteasomal system (UPS) and autophagy-lysosomal pathway (ALP), presenting a mechanism of clearance that might be even beneficial for neuronal survival. The CD36 (a scavenger receptor), FcγRs (Fc gamma receptors), Mac-1 (macrophage antigen-1 receptor), EP2 (prostaglandin E2 receptor subtype 2), P2 × 7R (purinergic receptor P2×, ligand-gated ion channel 7), and plasma membrane ion channels.
